MNXR109533: 1,1-dichloro-2,2-bis(4'-chlorophenyl)ethane chloride-lyase

Reaction: H(+) (MNXM1) + 1-chloro-2,2-bis(4'-chlorophenyl)ethylene (MNXM3781) + chloride (MNXM735978) = DDD (MNXM7255)
Mass and charge balanced.
Compounds:
- H(+) (MNXM1; mnx:PROTON), H, charge 1, SMILES [H+]
- 1-chloro-2,2-bis(4'-chlorophenyl)ethylene (MNXM3781; chebi:27454), C14H9Cl3, charge 0, SMILES ClC=C(C1=CC=C(Cl)C=C1)C1=CC=C(Cl)C=C1
- chloride (MNXM735978; chebi:17996), Cl, charge -1, SMILES [Cl-]
- DDD (MNXM7255; chebi:27841), C14H10Cl4, charge 0, SMILES ClC1=CC=C(C(C2=CC=C(Cl)C=C2)C(Cl)Cl)C=C1
EC numbers: 4.5.1.-

The same reaction in each source database:
- KEGG R05384 (1,1-dichloro-2,2-bis(4'-chlorophenyl)ethane chloride-lyase): TDE <=> 1-Chloro-2,2-bis(4'-chlorophenyl)ethylene + Hydrochloric acid
- ModelSEED rxn03685 (1,1-Dichloro-2,2-bis(4'-chlorophenyl)ethane chloride-lyase; R05384): DDD = H+ + Cl- + DDMU
